Dizocilpine Maleate (part 2 of 2)
Rattus norvegicus, Comparative Toxicogenomics Database, MeSH D016291

- Dizocilpine Maleate inhibits the reaction [Oxidopamine results in increased cell death], in Cerebral Cortex (PMID 27647473)
- Dizocilpine Maleate inhibits the reaction [Oxidopamine results in increased cell death], in Neostriatum (PMID 27647473)
- Dizocilpine Maleate inhibits the reaction [[Oxygen deficiency co-treated with Glucose deficiency] results in increased cell death], in Hippocampus (PMID 11753020)
- Dizocilpine Maleate inhibits the reaction [Pilocarpine results in increased cell death], in Embryo, Mammalian, Hippocampus, Neurons, Cells, Cultured (PMID 22824136)
- Dizocilpine Maleate inhibits the reaction [Rotenone results in increased cell death], in Mesencephalon, Cells, Cultured (PMID 15910763)
- Dizocilpine Maleate inhibits the reaction [Scorpion Venoms results in increased cell death], in Cerebellum, Neurons, Cells, Cultured (PMID 27318804)
- Dizocilpine Maleate inhibits the reaction [tetrabromobisphenol A results in increased cell death], in Cerebellum, Neurons (PMID 26640238)
- Dizocilpine Maleate inhibits the reaction [perfluorohexanesulfonic acid results in decreased cell growth], in Cerebellum, Neurons, Cells, Cultured (PMID 30144469)
- Dizocilpine Maleate inhibits the reaction [perfluorooctane sulfonic acid results in decreased cell growth], in Cerebellum, Neurons, Cells, Cultured (PMID 30144469)
- Dizocilpine Maleate promotes the reaction [perfluoro-n-nonanoic acid results in decreased cell growth], in Cerebellum, Neurons, Cells, Cultured (PMID 30144469)
- Dizocilpine Maleate promotes the reaction [perfluorooctanoic acid results in decreased cell growth], in Cerebellum, Neurons, Cells, Cultured (PMID 30144469)
- Dizocilpine Maleate results in decreased cell growth, in Cerebellum, Neurons, Cells, Cultured (PMID 30144469)
- 3-oxo-1,1-diphenyltetrahydrooxazolo(3,4-a)pyrazine-7-carboxylic acid 4-fluorobenzylamide inhibits the reaction [NPS protein inhibits the reaction [Dizocilpine Maleate results in decreased cell population proliferation]], in Neurons (PMID 21466221)
- [bastadin 12 co-treated with Dizocilpine Maleate co-treated with Ryanodine] promotes the reaction [Butylated Hydroxyanisole inhibits the reaction [tetrabromobisphenol A results in decreased cell population proliferation]], in Cerebellum, Neurons, Cells, Cultured (PMID 27718046)
- [bastadin 12 co-treated with Dizocilpine Maleate co-treated with Ryanodine] promotes the reaction [Glutathione inhibits the reaction [tetrabromobisphenol A results in decreased cell population proliferation]], in Cerebellum, Neurons, Cells, Cultured (PMID 27718046)
- [bastadin 12 co-treated with Ryanodine co-treated with Dizocilpine Maleate] inhibits the reaction [tetrabromobisphenol A results in decreased cell population proliferation], in Cerebellum, Neurons, Cells, Cultured (PMID 27718046)
- Dizocilpine Maleate inhibits the reaction [Ibotenic Acid results in increased cell population proliferation], in Brain, Mast Cells (PMID 36925032)
- Dizocilpine Maleate inhibits the reaction [Oxidopamine results in decreased cell population proliferation], in Cerebral Cortex (PMID 27647473)
- Dizocilpine Maleate inhibits the reaction [Oxidopamine results in decreased cell population proliferation], in Hippocampus (PMID 27647473)
- Dizocilpine Maleate inhibits the reaction [Oxidopamine results in decreased cell population proliferation], in Neostriatum (PMID 27647473)
- Dizocilpine Maleate results in decreased cell population proliferation, in Neurons (PMID 21466221)
- NPS protein inhibits the reaction [Dizocilpine Maleate results in decreased cell population proliferation], in Neurons (PMID 21466221)
- Dizocilpine Maleate affects the reaction [[bastadin 12 co-treated with Ryanodine] inhibits the reaction [tetrabromobisphenol A affects cellular calcium ion homeostasis]], in Cerebellum, Neurons, Cells, Cultured, Intracellular Space (PMID 26215658)
- Dizocilpine Maleate inhibits the reaction [Glutamic Acid affects cellular calcium ion homeostasis], in Cerebellum, Neurons, Cells, Cultured, Intracellular Space (PMID 26215658)
- Dizocilpine Maleate inhibits the reaction [tetrabromobisphenol A affects cellular calcium ion homeostasis], in Cerebellum, Neurons, Cells, Cultured, Intracellular Space (PMID 26215658)
- [bastadin 12 co-treated with Ryanodine co-treated with Dizocilpine Maleate] inhibits the reaction [tetrabromobisphenol A results in decreased cellular metabolic process], in Cerebellum, Neurons, Cells, Cultured (PMID 26215658)
- Dizocilpine Maleate inhibits the reaction [Aspartic Acid results in decreased cellular metabolic process], in Embryo, Mammalian, Cerebral Cortex, Cells, Cultured (PMID 30822420)
- Dizocilpine Maleate inhibits the reaction [D-Aspartic Acid results in decreased cellular metabolic process], in Embryo, Mammalian, Cerebral Cortex, Cells, Cultured (PMID 30822420)
- Dizocilpine Maleate inhibits the reaction [Glutamic Acid results in decreased cellular metabolic process], in Cerebellum, Neurons, Cells, Cultured (PMID 26215658)
- Dizocilpine Maleate inhibits the reaction [N-Methylaspartate results in decreased cellular metabolic process], in Embryo, Mammalian, Cerebral Cortex, Cells, Cultured (PMID 30822420)
- Dizocilpine Maleate inhibits the reaction [tetrabromobisphenol A results in decreased cellular metabolic process], in Cerebellum, Neurons, Cells, Cultured (PMID 26215658)
- [bastadin 12 co-treated with Ryanodine co-treated with Dizocilpine Maleate] inhibits the reaction [tetrabromobisphenol A results in decreased cellular zinc ion homeostasis], in Cerebellar Cortex, Neurons, Cells, Cultured (PMID 28919410)
- Cannabidiol affects the reaction [Dizocilpine Maleate affects cognition] (PMID 30538288)
- Dizocilpine Maleate affects cognition (PMID 30538288)
- Dizocilpine Maleate inhibits the reaction [bisphenol A results in increased dendrite development], in Hippocampus, Neurons (PMID 24231043)
- Dizocilpine Maleate inhibits the reaction [bisphenol A results in increased dendrite development], in Cells, Cultured (PMID 24231043)
- Dizocilpine Maleate inhibits the reaction [Estradiol results in increased dendrite development], in Hippocampus, Neurons (PMID 24231043)
- Dizocilpine Maleate inhibits the reaction [Estradiol results in increased dendrite development], in Cells, Cultured (PMID 24231043)
- Dizocilpine Maleate inhibits the reaction [Resveratrol inhibits the reaction [Dietary Fats results in decreased glucose homeostasis]], in Solitary Nucleus (PMID 25849131)
- Dizocilpine Maleate inhibits the reaction [Resveratrol inhibits the reaction [[Dietary Fats results in decreased glucose homeostasis] which results in increased chemical synthesis of Glucose]], in Solitary Nucleus (PMID 25849131)
- [bastadin 12 co-treated with Ryanodine co-treated with Dizocilpine Maleate] inhibits the reaction [tetrabromobisphenol A affects glutathione biosynthetic process], in Cerebellum, Neurons, Cells, Cultured (PMID 27718046)
- Dizocilpine Maleate inhibits the reaction [[Glutamic Acid affects glutathione metabolic process] which results in decreased abundance of Glutathione], in Cerebral Cortex, Cells, Cultured (PMID 18490855)
- Dizocilpine Maleate inhibits the reaction [Spermine results in increased histamine secretion mediated by immunoglobulin], in Mast Cells (PMID 10431764)
- [Dizocilpine Maleate affects regulation of oxidoreductase activity] which affects lactate dehydrogenase activity, in Corpus Striatum (PMID 35219782)
- brusatol inhibits the reaction [[[Cadmium Chloride results in increased abundance of Cadmium] which affects lipid catabolic process] which results in increased abundance of Dizocilpine Maleate], in Serum (PMID 34695510)
- [[Cadmium Chloride results in increased abundance of Cadmium] which affects lipid catabolic process] which results in increased abundance of Dizocilpine Maleate, in Serum (PMID 34695510)
- Dizocilpine Maleate inhibits the reaction [Thallium results in increased lipid oxidation], in Corpus Striatum (PMID 26350230)
- Dizocilpine Maleate inhibits the reaction [Thallium results in increased lipid oxidation], in Hippocampus (PMID 26350230)
- Dizocilpine Maleate inhibits the reaction [Thallium results in increased lipid oxidation], in Mesencephalon (PMID 26350230)
- Dizocilpine Maleate inhibits the reaction [Thallium results in increased locomotion involved in locomotory behavior] (PMID 26350230)
- [Dizocilpine Maleate affects regulation of oxidoreductase activity] which results in increased malate dehydrogenase activity, in Corpus Striatum (PMID 35219782)
- [Dizocilpine Maleate results in increased positive regulation of oxidoreductase activity] which results in increased malate dehydrogenase activity, in Hippocampus (PMID 35219782)
- Dizocilpine Maleate inhibits the reaction [Ibotenic Acid results in increased mast cell degranulation], in Brain, Mast Cells (PMID 36925032)
- Dizocilpine Maleate inhibits the reaction [Dextroamphetamine results in increased membrane lipid catabolic process], in Brain (PMID 11210722)
- Dizocilpine Maleate inhibits the reaction [[Glutamic Acid results in increased membrane lipid catabolic process] which results in increased abundance of Malondialdehyde], in Cerebral Cortex, Cells, Cultured (PMID 18490855)
- Cannabidiol inhibits the reaction [Dizocilpine Maleate results in decreased memory] (PMID 16406104)
- Dizocilpine Maleate results in decreased memory (PMID 16406104)
- [Dizocilpine Maleate results in increased positive regulation of oxidoreductase activity] which results in increased mitochondrial electron transport, succinate to ubiquinone, in Hippocampus (PMID 35219782)
- Dizocilpine Maleate inhibits the reaction [Excitatory Amino Acid Agonists results in increased mitochondrion disassembly], in Spinal Cord, Motor Neurons, Cells, Cultured (PMID 25416777)
- [Ketamine results in increased negative regulation of glutamate receptor signaling pathway] which results in decreased susceptibility to Dizocilpine Maleate, in Cerebral Cortex, Cell Membrane (PMID 30769291)
- Dizocilpine Maleate results in increased negative regulation of hexokinase activity, in Prefrontal Cortex (PMID 35219782)
- Dizocilpine Maleate inhibits the reaction [Glutamic Acid results in increased negative regulation of mitochondrial membrane potential], in Cerebral Cortex, Cells, Cultured (PMID 18490855)
- [Dizocilpine Maleate results in decreased response to mechanical stimulus] which results in increased negative regulation of neuronal action potential, in Posterior Horn Cells (PMID 34428447)
- Dizocilpine Maleate inhibits the reaction [Glutamic Acid results in increased positive regulation of apoptotic process], in Cerebral Cortex, Cells, Cultured (PMID 18490855)
- Dizocilpine Maleate results in increased positive regulation of ATP citrate synthase activity, in Corpus Striatum (PMID 35219782)
- Dizocilpine Maleate inhibits the reaction [Glutamic Acid results in increased positive regulation of calcium ion import], in Cerebral Cortex, Cells, Cultured (PMID 18490855)
- Dizocilpine Maleate inhibits the reaction [Excitatory Amino Acid Agonists results in increased positive regulation of calcium ion import across plasma membrane], in Cerebellar Cortex, Neurons, Cells, Cultured (PMID 28919410)
- Dizocilpine Maleate inhibits the reaction [tetrabromobisphenol A results in increased positive regulation of calcium ion import across plasma membrane], in Cerebellar Cortex, Neurons, Cells, Cultured (PMID 28919410)
- Dizocilpine Maleate results in decreased positive regulation of calcium-mediated signaling, in Hippocampus, Neurons, Cells, Cultured (PMID 25937004)
- Ketamine inhibits the reaction [Dizocilpine Maleate results in decreased positive regulation of calcium-mediated signaling], in Hippocampus, Neurons, Cells, Cultured (PMID 25937004)
- Dizocilpine Maleate inhibits the reaction [Glyphosate results in increased positive regulation of dopamine biosynthetic process], in Brain, Neostriatum (PMID 38828527)
- Glycine promotes the reaction [[N-Methylaspartate results in increased positive regulation of glutamate receptor signaling pathway] which results in increased susceptibility to Dizocilpine Maleate], in Cerebral Cortex, Cell Membrane (PMID 30769291)
- [N-Methylaspartate results in increased positive regulation of glutamate receptor signaling pathway] which results in increased susceptibility to Dizocilpine Maleate, in Cerebral Cortex, Cell Membrane (PMID 30769291)
- [Dizocilpine Maleate results in increased positive regulation of nitric oxide biosynthetic process] which results in increased positive regulation of glycolytic process, in Gyrus Cinguli (PMID 26018836)
- Dizocilpine Maleate results in increased positive regulation of hexokinase activity, in Corpus Striatum (PMID 35219782)
- Dizocilpine Maleate inhibits the reaction [Potassium Chloride results in increased positive regulation of membrane depolarization], in Cerebellar Cortex, Neurons (PMID 30769291)
- Dizocilpine Maleate inhibits the reaction [tetrabromobisphenol A results in increased positive regulation of membrane depolarization], in Cerebellar Cortex, Neurons (PMID 30769291)
- Dizocilpine Maleate inhibits the reaction [beta-N-methylamino-L-alanine results in increased positive regulation of neuron death], in Amacrine Cells (PMID 33144094)
- Dizocilpine Maleate inhibits the reaction [Excitatory Amino Acid Agonists results in increased positive regulation of neuron death], in Spinal Cord, Motor Neurons, Cells, Cultured (PMID 25416777)
- Dizocilpine Maleate inhibits the reaction [N-Methyl-3,4-methylenedioxyamphetamine results in increased positive regulation of neuron death], in Dentate Gyrus, GABAergic Neurons (PMID 27773601)
- Dizocilpine Maleate inhibits the reaction [N-Methyl-3,4-methylenedioxyamphetamine results in increased positive regulation of neuron death], in CA1 Region, Hippocampal, GABAergic Neurons (PMID 27773601)
- Dizocilpine Maleate inhibits the reaction [N-Methyl-3,4-methylenedioxyamphetamine results in increased positive regulation of neuron death], in CA3 Region, Hippocampal, GABAergic Neurons (PMID 27773601)
- Dizocilpine Maleate inhibits the reaction [Glutamic Acid results in increased positive regulation of nitric oxide biosynthetic process], in Cerebral Cortex, Cells, Cultured (PMID 18490855)
- Dizocilpine Maleate results in increased positive regulation of nitric oxide biosynthetic process, in Gyrus Cinguli (PMID 26018836)
- Dizocilpine Maleate results in increased positive regulation of oxidative stress-induced neuron death, in Gyrus Cinguli (PMID 26018836)
- Dizocilpine Maleate results in increased positive regulation of oxidoreductase activity, in Hippocampus (PMID 35219782)
- Dizocilpine Maleate results in increased positive regulation of reactive oxygen species biosynthetic process, in Gyrus Cinguli (PMID 26018836)
- Dizocilpine Maleate inhibits the reaction [Glutamic Acid results in increased positive regulation of release of cytochrome c from mitochondria], in Cerebral Cortex, Cells, Cultured (PMID 18490855)
- Dizocilpine Maleate inhibits the reaction [N-Methyl-3,4-methylenedioxyamphetamine results in increased positive regulation of response to drug], in Brain (PMID 27773601)
- Dizocilpine Maleate inhibits the reaction [[N-Methyl-3,4-methylenedioxyamphetamine results in increased positive regulation of response to drug] which results in increased susceptibility to Kainic Acid], in Brain (PMID 27773601)
- [Parathion results in decreased positive regulation of response to drug] which results in decreased susceptibility to Dizocilpine Maleate (PMID 18817854)
- [bastadin 12 co-treated with Ryanodine co-treated with Dizocilpine Maleate] inhibits the reaction [tetrabromobisphenol A affects reactive oxygen species biosynthetic process], in Cerebellum, Neurons, Cells, Cultured (PMID 27718046)
- Dizocilpine Maleate inhibits the reaction [Oxidopamine results in increased reactive oxygen species biosynthetic process], in Cerebral Cortex (PMID 27647473)
- Dizocilpine Maleate inhibits the reaction [Oxidopamine results in increased reactive oxygen species biosynthetic process], in Hippocampus (PMID 27647473)
- Dizocilpine Maleate inhibits the reaction [[Glutamic Acid affects reactive oxygen species metabolic process] which results in increased abundance of Reactive Oxygen Species], in Cerebral Cortex, Cells, Cultured (PMID 18490855)
- Dizocilpine Maleate inhibits the reaction [Silver analog results in increased reactive oxygen species metabolic process], in Cerebellum, Neurons, Cells, Cultured (PMID 24291493)
- Dizocilpine Maleate affects regulation of ATP citrate synthase activity, in Hippocampus (PMID 35219782)
- [bastadin 12 co-treated with Ryanodine co-treated with Dizocilpine Maleate] inhibits the reaction [tetrabromobisphenol A affects regulation of mitochondrial membrane potential], in Cerebellum, Neurons, Cells, Cultured (PMID 27718046)
- Dizocilpine Maleate inhibits the reaction [Oxidopamine affects regulation of mitochondrial membrane potential], in Cerebral Cortex (PMID 27647473)
- Dizocilpine Maleate inhibits the reaction [Oxidopamine affects regulation of mitochondrial membrane potential], in Neostriatum (PMID 27647473)
- Dizocilpine Maleate inhibits the reaction [Silver analog affects regulation of mitochondrial membrane potential], in Cerebellum, Neurons, Cells, Cultured (PMID 24291493)
- Dizocilpine Maleate affects regulation of oxidoreductase activity, in Corpus Striatum (PMID 35219782)
- Dizocilpine Maleate affects regulation of transmission of nerve impulse, in Olfactory Bulb (PMID 2162781)
- Dizocilpine Maleate results in decreased response to heat, in Foot (PMID 34428447)
- Dizocilpine Maleate results in decreased response to mechanical stimulus, in Foot (PMID 34428447)
- 2-(2-(4-(4-nitrobenzyloxy)phenyl)ethyl)isothiourea methanesulfonate promotes the reaction [Dizocilpine Maleate inhibits the reaction [Scorpion Venoms results in increased sodium ion import across plasma membrane]], in Cerebellum, Neurons, Cells, Cultured (PMID 27318804)
- Dizocilpine Maleate inhibits the reaction [Scorpion Venoms results in increased sodium ion import across plasma membrane], in Cerebellum, Neurons, Cells, Cultured (PMID 27318804)
- Nifedipine promotes the reaction [2-(2-(4-(4-nitrobenzyloxy)phenyl)ethyl)isothiourea methanesulfonate promotes the reaction [Dizocilpine Maleate inhibits the reaction [Scorpion Venoms results in increased sodium ion import across plasma membrane]]], in Cerebellum, Neurons, Cells, Cultured (PMID 27318804)
- Nifedipine promotes the reaction [Dizocilpine Maleate inhibits the reaction [Scorpion Venoms results in increased sodium ion import across plasma membrane]], in Cerebellum, Neurons, Cells, Cultured (PMID 27318804)
